Ligand: Triiodothyronine (made or released through DIO3+TG)
Organism: Homo sapiens

Receptors in cell-cell communication lists:
1. THRA (Thyroid hormone receptor alpha): listed by CellPhoneDB v5; Signaling by Triiodothyronine; ligand-receptor
2. THRB (Thyroid hormone receptor beta): listed by CellPhoneDB v5; Signaling by Triiodothyronine; ligand-receptor